# Porphyrin
KEGG compound C05113

Properties:
- Formula: C20H14N4
- Exact mass: 310.1218
- Mol weight: 310.35

Pathways:
- Neuroactive ligand-receptor interaction (map04080)

Cross-references:
- CAS: 101-60-0
- PubChem: 7538
- ChEBI: 174230 8337
- J-GLOBAL: J9.336J
